Receptor: Cd200r2
Organism: Mus musculus

Ligands in cell-cell communication lists:
1. Cd200 (OX-2 membrane glycoprotein): listed by CellChatDB v2, CellTalkDB, ConnectomeDB2025, LIANA mouse consensus; CD200 signalling; cell-cell contact; KEGG: mmu04514; PMID 23691022, 15187158
2. Igsf10 (Immunoglobulin superfamily member 10): listed by LIANA mouse consensus